MNXR160427: reaction in the MetaNetX namespace

Reaction: Holo[acp] + Palmitoyl-CoA = Palmitoyl-[acp] + CoA
Not balanced or not checked.

The same reaction in each source database:
- BiGG PCOAH: Palmitoyl-CoA + Holo[acp] = Coenzyme A + Palmitoyl-[acp]
